Heme O biosynthesis in Cereibacter sphaeroides (strain KD131 / KCTC 12085) (Rhodobacter sphaeroides)

Class: Porphyrin-containing compound metabolism

Sub-pathway: heme O from protoheme
Step 1 of 1: Protoheme IX farnesyltransferase, gene ctaB (RSKD131_0133), UniProt B9KLZ5, EC 2.5.1.141
  heme b + (2E,6E)-farnesyl diphosphate + H2O = Fe(II)-heme o + diphosphate [RHEA:28070]
  Location: Cell inner membrane; Multi-pass membrane protein
  Function: Converts heme B (protoheme IX) to heme O by substitution of the vinyl group on carbon 2 of heme B porphyrin ring with a hydroxyethyl farnesyl side group.
  Evidence for the pathway: by sequence model
